Curated model of A. baumannii AB5075 (BioModels MODEL2406250009): Carbon fixation in photosynthetic organisms
Organism: Acinetobacter baumannii AB5075
11 reactions and 18 genes.
The model assigns no subsystems; reactions are grouped by the KEGG pathway of their KEGG reaction, so a group may be only a fragment of its pathway.

- 2-Oxoglutarate + L-Aspartate ⇌ L-Glutamate + Oxaloacetate in the cytosol. Aspartate transaminase (EC 2.6.1.1), encoded by ABUW_2392 or ABUW_1043 or ABUW_0110 or ABUW_0045 or ABUW_0202 or ABUW_2357 or ABUW_2481. Rhea 21824, 21825; KEGG R00355; MetaNetX MNXR96079.
- L-Malate + NAD+ ⇌ H+ + NADH + Oxaloacetate in the cytosol. Malate dehydrogenase (EC 1.1.1.37, 1.1.1.299), encoded by ABUW_0467. Rhea 21432, 21433; KEGG R00342; MetaNetX MNXR101439.
- ATP + Oxaloacetate → ADP + CO2 + Phosphoenolpyruvate in the cytosol. Phosphoenolpyruvate carboxykinase (EC 4.1.1.49), encoded by ABUW_0913. Rhea 18617, 18618; KEGG R00341; MetaNetX MNXR103099.
- CO2 + H2O + Phosphoenolpyruvate → H+ + Oxaloacetate + Phosphate in the cytosol. Phosphoenolpyruvate carboxylase (EC 4.1.1.31), encoded by ABUW_0031. Rhea 23072, 23073; KEGG R00345; MetaNetX MNXR103096.
- D-Fructose 1,6-bisphosphate ⇌ Dihydroxyacetone phosphate + Glyceraldehyde 3-phosphate in the cytosol. Fructose-bisphosphate aldolase (EC 4.1.2.13), encoded by ABUW_2269. Rhea 14729, 14730; KEGG R01068; MetaNetX MNXR99459.
- Dihydroxyacetone phosphate ⇌ Glyceraldehyde 3-phosphate in the cytosol. Triose-phosphate isomerase (EC 5.3.1.1), encoded by ABUW_3548. Rhea 18585, 18586; KEGG R01015; MetaNetX MNXR104918.
- Glyceraldehyde 3-phosphate + NAD+ + Phosphate ⇌ 3-Phospho-D-glyceroyl phosphate + H+ + NADH in the cytosol. Glyceraldehyde-3-phosphate dehydrogenase (EC 1.2.1.59, 1.2.1.12), encoded by ABUW_1050 or ABUW_2747. Rhea 10300, 10301; KEGG R01061; MetaNetX MNXR100040.
- 3-Phospho-D-glycerate + ATP ⇌ 3-Phospho-D-glyceroyl phosphate + ADP in the cytosol. Phosphoglycerate kinase (EC 2.7.2.3), encoded by ABUW_2271. Rhea 14801, 14802; KEGG R01512; MetaNetX MNXR102538.
- L-Malate + NAD+ → CO2 + NADH + Pyruvate in the cytosol. Malic enzyme (NAD) (EC 1.1.1.39, 1.1.1.38), encoded by ABUW_3746. Rhea 12653, 12654; KEGG R00214; MetaNetX MNXR101446.
- L-Malate + NADP+ → CO2 + NADPH + Pyruvate in the cytosol. Malic enzyme (NADP) (EC 1.1.1.40), encoded by ABUW_1220. Rhea 18253, 18254; KEGG R00216; MetaNetX MNXR101443.
- D-Ribulose 5-phosphate ⇌ D-Xylulose 5-phosphate in the cytosol. Ribulose 5-phosphate 3-epimerase (EC 5.1.3.1), encoded by ABUW_3231. Rhea 13677, 13678; KEGG R01529; MetaNetX MNXR104083.

Genes: ABUW_2392, ABUW_1043, ABUW_0110, ABUW_0045, ABUW_0202, ABUW_2357, ABUW_2481, ABUW_2269, ABUW_1050, ABUW_2747, ABUW_0467, ABUW_3746, ABUW_1220, ABUW_2271, ABUW_0031, ABUW_0913, ABUW_3231, ABUW_3548